UMP biosynthesis via de novo pathway in Syntrophomonas wolfei subsp. wolfei (strain DSM 2245B / Goettingen)

Class: Pyrimidine metabolism

Sub-pathway: (S)-dihydroorotate from bicarbonate
Step 2 of 3: Aspartate carbamoyltransferase catalytic subunit, gene pyrB (Swol_1284), UniProt Q0AXG1, EC 2.1.3.2
  carbamoyl phosphate + L-aspartate = N-carbamoyl-L-aspartate + phosphate + H(+) [RHEA:20013]
  Evidence for the pathway: by sequence model

Sub-pathway: orotate from (S)-dihydroorotate (NAD(+) route)
Step 1 of 1: Dihydroorotate dehydrogenase B (NAD(+)), catalytic subunit, gene pyrD (Swol_1279), UniProt Q0AXG6, EC 1.3.1.14
  (S)-dihydroorotate + NAD(+) = orotate + NADH + H(+) [RHEA:13513]
  Cofactors: FMN
  Location: Cytoplasm

Sub-pathway: UMP from orotate
Step 2 of 2: Orotidine 5'-phosphate decarboxylase, gene pyrF (Swol_1278), UniProt Q0AXG7, EC 4.1.1.23
  orotidine 5'-phosphate + H(+) = UMP + CO2 [RHEA:11596]
  Function: Catalyzes the decarboxylation of orotidine 5'-monophosphate (OMP) to uridine 5'-monophosphate (UMP).
  Evidence for the pathway: by sequence model
